AGS genes cooperate to metabolize reverse transcription products of endogenous retroelements
Endogenous retroelements and autoimmune disease. Daniel B. Stetson. Curr Opin Immunol. ;24(6):692-697. PMC4005353, F1

AGS genes cooperate to metabolize reverse transcription products of endogenous retroelements. A schematic of the retroviral reverse transcription process is shown. SAMHD1, an AGS gene and HIV-1 restriction factor, prevents the initiation of reverse transcription by controlling dNTP availability to RT enzymes. A speculative role for RNaseH2 in degrading the RNA strand of RNA/DNA hybrids is depicted. Trex1 can block retrotransposition by metabolizing the reverse-transcribed DNA of retroelements. Failure to metabolize these viral nucleic acids may trigger the ISD pathway through accumulation of RNA/DNA hybrids or reverse-transcribed DNA.

Text mining of the figure suggests these Homo sapiens genes: SAMHD1, TREX1, TBK1, IRF3
